# HTR1E
Organism: Homo sapiens
Protein name: 5-hydroxytryptamine receptor 1E

Ligands in cell-cell communication lists:
TPH1 (Tryptophan 5-hydroxylase 1): listed by CellTalkDB, HPMR (via LIANA), LIANA consensus, LRdb, NicheNet v1, NicheNet v2, OmniPath ligrecextra, iTALK; stimulation; PMID 32196115, 10953292
DDC (Aromatic-L-amino-acid decarboxylase): listed by OmniPath ligrecextra, Pavlicev 2017
Serotonin: listed by MEBOCOST, MetaLinksDB; metabolite receptor; metabolite activation; metabolite binding; score 987
(-)-Morphine: listed by MetaLinksDB; metabolite binding; score 382
2-Arachidonyl Glycerol ether: listed by MetaLinksDB; metabolite binding; score 205
5-HT (made or released through TPH1+SLC18A1): listed by CellPhoneDB v5; Signaling by Serotonin; ligand-receptor
5-HT (made or released through TPH1+SLC18A2): listed by CellPhoneDB v5; Signaling by Serotonin; ligand-receptor
5-HT (made or released through TPH1+SLC6A4): listed by CellPhoneDB v5; Signaling by Serotonin; ligand-receptor
5-HT (made or released through TPH2+SLC18A1): listed by CellPhoneDB v5; Signaling by Serotonin; ligand-receptor
5-HT (made or released through TPH2+SLC18A2): listed by CellPhoneDB v5; Signaling by Serotonin; ligand-receptor
5-HT (made or released through TPH2+SLC6A4): listed by CellPhoneDB v5; Signaling by Serotonin; ligand-receptor
5-HT-DOPA (made or released through DDC): listed by CellChatDB v2; SerotoninDopamin signalling; non-protein signaling
5HT (made or released through TPH1+TPH2+DDC+SLC18A1+SLC18A2): listed by NeuronChatDB; Neurotransmitter
Acetaldehyde: listed by MetaLinksDB; metabolite binding; score 322
Acetylcholine: listed by MetaLinksDB; metabolite activation; score 921
Adenosine: listed by MetaLinksDB; metabolite binding; score 921
Alfentanil: listed by MetaLinksDB; metabolite binding; score 273
Amitriptyline: listed by MetaLinksDB; metabolite binding; score 286
Amoxapine: listed by MetaLinksDB; metabolite binding; score 214
Amphetamine: listed by MetaLinksDB; metabolite binding; score 275
Anandamide: listed by MetaLinksDB; metabolite binding; score 211
Carvedilol: listed by MetaLinksDB; metabolite binding; score 274
Chlorpromazine: listed by MetaLinksDB; metabolite binding; score 906
Ciprofloxacin: listed by MetaLinksDB; metabolite binding; score 282
Clenbuterol: listed by MetaLinksDB; metabolite binding; score 276
Cyclohexylamine: listed by MetaLinksDB; metabolite binding; score 361
D-Mannose: listed by MetaLinksDB; metabolite binding; score 322
Desipramine: listed by MetaLinksDB; metabolite binding; score 280
Dopamine: listed by MetaLinksDB; metabolite activation; metabolite binding; score 925
Glycine: listed by MetaLinksDB; metabolite binding; score 336
Histamine: listed by MetaLinksDB; metabolite binding; score 935; metabolite activation
MG(0:0/20:4(5Z,8Z,11Z,14Z)/0:0): listed by MetaLinksDB; metabolite binding; score 910
Norepinephrine: listed by MetaLinksDB; metabolite binding; score 922
Nortriptyline: listed by MetaLinksDB; metabolite binding; score 286
Oxymetazoline: listed by MetaLinksDB; metabolite binding; score 956
PA(16:0/16:0): listed by MetaLinksDB; metabolite binding; score 322
PE(16:0/16:0): listed by MetaLinksDB; metabolite binding; score 322
Palmitic acid: listed by MetaLinksDB; metabolite binding; score 467; metabolite activation
Polyoxyethylene 40 monostearate: listed by MetaLinksDB; metabolite binding; score 287
Prazosin: listed by MetaLinksDB; metabolite binding; score 366
Prostaglandin E1: listed by MetaLinksDB; metabolite binding; score 271
Prostaglandin E2: listed by MetaLinksDB; metabolite binding; score 928
Retinal: listed by MetaLinksDB; metabolite binding; score 322
SLC18A1+TPH1: listed by OmniPath ligrecextra; PMID 23328530
SLC18A1+TPH2: listed by OmniPath ligrecextra; PMID 23328530
SLC18A2+TPH1: listed by OmniPath ligrecextra; PMID 23328530
SLC18A2+TPH2: listed by OmniPath ligrecextra; PMID 23328530
SLC6A4+TPH1: listed by OmniPath ligrecextra; PMID 23328530
SLC6A4+TPH2: listed by OmniPath ligrecextra; PMID 23328530
SerotoninDopamin (made or released through DDC): listed by CellPhoneDB v5; Signaling by Serotonin/Dopamine; ligand-receptor
TPH1+SLC18A1: listed by CellChatDB v2; 5-HT signalling; non-protein signaling; PMID 23328530
TPH1+SLC18A2: listed by CellChatDB v2; 5-HT signalling; non-protein signaling; PMID 23328530
TPH1+SLC6A4: listed by CellChatDB v2; 5-HT signalling; non-protein signaling; PMID 23328530
TPH2+SLC18A1: listed by CellChatDB v2; 5-HT signalling; non-protein signaling; PMID 23328530
TPH2+SLC18A2: listed by CellChatDB v2; 5-HT signalling; non-protein signaling; PMID 23328530
TPH2+SLC6A4: listed by CellChatDB v2; 5-HT signalling; non-protein signaling; PMID 23328530
Tamsulosin: listed by MetaLinksDB; metabolite binding; score 325
Thioproperazine: listed by MetaLinksDB; metabolite binding; score 275
Thymidine: listed by MetaLinksDB; metabolite binding; score 205
Trazodone: listed by MetaLinksDB; metabolite binding; score 209
Trehalose: listed by MetaLinksDB; metabolite binding; score 322
Tryptamine: listed by MEBOCOST; metabolite receptor
Valsartan: listed by MetaLinksDB; metabolite binding; score 417; metabolite activation
beta-Ionone: listed by MetaLinksDB; metabolite binding; score 322